Defective CYP27A1 causes CTX

Organism: Homo sapiens
Source: Reactome R-HSA-5578996

CYP27A1, a mitochondrial matrix sterol hydroxylase, catalyses the 27-hydroxylation of side-chains of sterol intermediates (Cali et al. 1991). In the bile acid synthesis pathway, CYP27A1 catalyses the first step in the oxidation of the side chain of sterol intermediates such as cholestane-triols (Pikuleva et al. 1998). Defects in CYP27A1 can cause Cerebrotendinous xanthomatosis (CTX; MIM:213700), a rare sterol storage disorder. Decreased bile acid production results in the accumulation of sterol intermediates in many tissues, including brain. The disorder is characterised by progressive neurologic dysfunction, premature atherosclerosis and cataracts (Gallus et al. 2006).
PMID: 1708392, 16816916, 9660774

Parent pathway: Metabolic disorders of biological oxidation enzymes

Steps (the source gives no order):

(1) CYP27A1 does not 27-hydroxylate 5bCHOL3a,7a,12a-triol
Failed reaction: it does not take place, and no products form. Normal inputs: 5bCHOL3a,7a,12a-triol + NADPH + O2 + H+
Compartment: mitochondrial matrix
Defective catalyst: CYP27A1 mutants, lacking its normal steroid hydroxylase activity
CYP27A1, a mitochondrial matrix sterol hydroxylase, catalyses the 27-hydroxylation of side-chains of sterol intermediates (Cali et al. 1991). In the bile acid synthesis pathway, CYP27A1 catalyses the first step in the oxidation of the side chain of sterol intermediates such as 5beta-cholestan-3alpha, 7alpha, 12alpha-triol (5bCHOL3a,7a,12a-triol) to form 5beta-cholestan-3alpha, 7alpha, 12alpha, 27-tetrol (5bCHOL3a,7a,12a, 27-tetrol) (Pikuleva et al. 1998). Defects in CYP27A1 can cause Cerebrotendinous xanthomatosis (CTX; MIM:213700), a rare sterol storage disorder characterised by progressive neurologic dysfunction, premature atherosclerosis and cataracts (Cali et al. 1991b). Mutations that have a relatively high frequency in some ethnic groups are T339M (Dutch) (Guyant-Marechal et al. 2005), R474(Q-W) (Japanese) (Kim et al. 1994) and A216P (Italian) (Garuti et al. 1996).
Where:
  5bCHOL3a,7a,12a-triol = 5beta-cholestane-3alpha,7alpha,12alpha-triol
  CYP27A1 mutants = any of CYP27A1 A216P, CYP27A1 R474Q, CYP27A1 R474W, CYP27A1 T339M
PMID: 1708392, 9660774, 16278884, 8827518, 7915755

(2) Defective CYP27A1 does not 27-hydroxylate 5β-CHOL3α,7α,24(s)-triol
Failed reaction: it does not take place, and no products form. Normal inputs: NADPH + 5β-CHOL3α,7α,24(s)-triol + O2 + H+
Compartment: mitochondrial matrix
Defective catalyst: CYP27A1 mutants, lacking its normal steroid hydroxylase activity
CYP27A1, a mitochondrial matrix sterol hydroxylase, catalyses the 27-hydroxylation of side-chains of sterol intermediates (Cali et al. 1991). In the bile acid synthesis pathway, CYP27A1 catalyses the first step in the oxidation of the side chain of sterol intermediates such as 5β-cholestan-3α, 7α, 24(s)-triol (5β-CHOL3α, 7α, 24(s)-triol) (Pikuleva et al. 1998). Defects in CYP27A1 can cause Cerebrotendinous xanthomatosis (CTX; MIM:213700), a rare sterol storage disorder characterised by progressive neurologic dysfunction, premature atherosclerosis and cataracts (Cali et al. 1991b). Mutations that have a relatively high frequency in some ethnic groups are T339M (Dutch) (Guyant-Marechal et al. 2005), R474(Q-W) (Japanese) (Kim et al. 1994) and A216P (Italian) (Garuti et al. 1996).
Where:
  5β-CHOL3α,7α,24(s)-triol = (24S)-5beta-cholestane-3alpha,7alpha,24-triol
PMID: 1708392, 9660774, 16278884, 8827518, 7915755

Genes (1): CYP27A1